PPP6R2: innate immunity interactions
Curated in InnateDB. Organism: Homo sapiens.

- PPP6R2 physically interacts with NFKBIE (physical interaction; NFKBIE dna). anti tag coimmunoprecipitation, kidney cell line, PMID 16769727
- PPP6R2 physically interacts with PPP6C (physical interaction). anti tag coimmunoprecipitation, kidney cell line, PMID 16769727